MNXR104843: L threonine phosphate decarboxylase

Reaction: CO2 (MNXM13) + (R)-1-aminopropan-2-yl phosphate (MNXM1697) = O-phospho-L-threonine (MNXM1492) + H(+) (MNXM1)
Mass and charge balanced.
Compounds:
- CO2 (MNXM13; chebi:16526), CO2, charge 0, SMILES O=C=O
- (R)-1-aminopropan-2-yl phosphate (MNXM1697; chebi:58563), C3H9NO4P, charge -1, SMILES C[C@H](C[NH3+])OP(=O)([O-])[O-]
- O-phospho-L-threonine (MNXM1492; chebi:58675), C4H8NO6P, charge -2, SMILES C[C@@H](OP(=O)([O-])[O-])[C@H]([NH3+])C(=O)[O-]
- H(+) (MNXM1; mnx:PROTON), H, charge 1, SMILES [H+]
EC numbers: 4.1.1.81 (threonine-phosphate decarboxylase)

The same reaction in each source database:
- BiGG THRPDC (L threonine phosphate decarboxylase): CO2 CO2 + D-1-Aminopropan-2-ol O-phosphate = H+ + L-Threonine O-3-phosphate
- KEGG R06530 (L-threonine-O-3-phosphate carboxy-lyase): L-Threonine O-3-phosphate <=> D-1-Aminopropan-2-ol O-phosphate + CO2
- MetaCyc 4.1.1.81-RXN: L-threonine 3-O-phosphate + H+ => (R)-1-amino-2-propanol O-2-phosphate + CO2
- Rhea 11492: O-phospho-L-threonine + H(+) = (R)-1-aminopropan-2-yl phosphate + CO2
- ModelSEED rxn04385 (L-threonine-O-3-phosphate carboxy-lyase; CobD; L-threonine-O-3-phosphate carboxy-lyase [(R)-1-aminopropan-2-yl-phosphate-forming]; L-threonine-O-3-phosphate decarboxylase; R06530; threonine-phosphate decarboxylase): H+ + L-Threonine phosphate = CO2 + (R)-1-Aminopropan-2-yl phosphate
- VMH THRPD: h + L-Threonine O-3-phosphate => Carbon dioxide + D-1-Aminopropan-2-ol O-phosphate
